biosintesis peptidoglican_? in Piscirickettsia salmonis
Subsystem of Fuentealb2016 - Genome-scale metabolic reconstruction (iPF215) of Piscirickettsia salmonis LF-89 (BioModels MODEL1610250000), a genome-scale metabolic model of Piscirickettsia salmonis. It holds 1 reaction.

1. Undecaprenyl diphosphate synthase (rxn09345_c0), EC 2.5.1.31
   Farnesyldiphosphate + 8 Isopentenyldiphosphate → 8 PPi (cpd00012_c0_c) + Bactoprenyl diphosphate  (cytoplasm)